Prkar2a (protein kinase cAMP-dependent type II regulatory subunit alpha)
Rattus norvegicus, PhosphoSitePlus regulatory sites

Protein type: Protein kinase, regulatory subunit
UniProt: P12368

Modified sites with a known effect (1):
- S97 phosphorylation: SKFTRRVsVCAETFN | function: molecular association, regulation; phosphorylation | protein binding: PKACA (disrupted) | note: regulates PKA-dependent substrate phosphorylation and calcium signaling in cardiac cells | PMID 18550536
